SUF23 (SGD:S000006584)
Organism: Saccharomyces cerevisiae S288C
Type: Gene Ontology causal activity model

Annotated activities:
- SUF23 acts in regulation of translation in response to stress [direct assay: PMID 27609601]
- SUF23 acts in translational elongation [curator inference: PMID 9023104]
- SUF23 has ribosome binding [direct assay: PMID 27609601]
- SUF23 has translation repressor activity [direct assay: PMID 27609601]
- SUF23 has triplet codon-amino acid adaptor activity [match to sequence model: PMID 9023104]
Other statements:
- SUF23 (located in cytosol) [curator inference: PMID 9023104]